MIBiG BGC0002672: saccharothrixin D, saccharothrixin E, saccharothrixin F, saccharothrixin G and 6 more

Organism: Saccharothrix sp. (NCBI taxon 1873460)
Biosynthetic class: PKS
Locus: MW386996.1. Evidence linking the locus to the compound: Knock-out studies; Heterologous expression
Annotation: completeness unknown, quality questionable.

Compounds
- saccharothrixin D
- saccharothrixin E
- saccharothrixin F
- saccharothrixin G
- saccharothrixin H
- saccharothrixin I
- saccharothrixin J
- saccharothrixin K
- saccharothrixin L
- saccharothrixin M

Genes, in cluster order
- sxnR1 (UPN68077.1): putative MarR transcriptional regulator
- sxnX1 (UPN68078.1): putative carboxylase. predicted role: biosynthetic, additional; domains ATP-grasp
- sxnO1 (UPN68079.1): putative FAD-dependent monooxygenase. predicted role: biosynthetic, additional
- sxnA1 (UPN68080.1): cyclase. predicted role: biosynthetic, additional
- sxnA2 (UPN68081.1): ketoacyl synthase. predicted role: biosynthetic; domain order PKS_KS(Iterative-KS)
- sxnA3 (UPN68082.1): chain length factor. predicted role: biosynthetic; domain order PKS_KS(Iterative-KS)
- sxnA4 (UPN68083.1): acyl carrier protein. predicted role: biosynthetic, additional; domain order ACP
- sxnA5 (UPN68084.1): reductase. predicted role: biosynthetic, additional; domain order PKS_KR
- sxnA6 (UPN68085.1): cyclase. predicted role: biosynthetic, additional; domain order Polyketide_cyc2 - Polyketide_cyc2
- sxnO2 (UPN68086.1): putative SDR family oxidoreductase. predicted role: biosynthetic, additional; domain order PKS_KR
- sxnX2 (UPN68087.1): putative decarboxylase beta subunit. predicted role: biosynthetic, additional
- sxnX3 (UPN68088.1): hypothetical protein
- sxnX4 (UPN68089.1): putative decarboxylase epsilon subunit
- sxnO3 (UPN68090.1): putative LLM class flavin-dependent oxidoreductase. predicted role: biosynthetic, additional
- sxnT1 (UPN68091.1): putative MFS transporter. predicted role: transport
- sxnO4 (UPN68092.1): putative NADH-dependent oxidoreductase
- sxnR2 (UPN68093.1): putative LuxR transcriptional regulator. predicted role: regulatory
- sxnR3 (UPN68094.1): putative LuxR transcriptional regulator. predicted role: regulatory
- sxnO5 (UPN68095.1): putative SDR family oxidoreductase. predicted role: biosynthetic, additional; domain order PKS_KR
- sxnT2 (UPN68096.1): putative nuclear transport factor 2 family protein
- sxnR4 (UPN68097.1): putative LuxR transcriptional regulator. predicted role: regulatory
- sxnR5 (UPN68098.1): putative Rrf2 family transcriptional regulator
- sxnT3 (UPN68099.1): putative MFS transporter. predicted role: transport
- sxnM1 (UPN68100.1): putative methyltransferase. predicted role: biosynthetic, additional
- sxnR6 (UPN68101.1): putative LuxR transcriptional regulator. predicted role: regulatory
- sxnO6 (UPN68102.1): putative SDR family oxidoreductase. predicted role: biosynthetic, additional; domain order PKS_KR
- sxnO7 (UPN68103.1): putative cytochrome P450. predicted role: biosynthetic, additional; domains p450
- sxnO8 (UPN68104.1): putative SDR family oxidoreductase. predicted role: biosynthetic, additional; domain order PKS_KR
- UPN68105.1: putative vanadium-dependent haloperoxidase

References: PMID 34784196, doi:10.1021/acs.jnatprod.1c00617